A glycan

## Properties
  Mass: 851.8 (Cer)
  Composition: (Gal)3 (Glc)1 (GlcNAc)1 (Cer)1

This glycan is (Gal)3 (Glc)1 (GlcNAc)1 (Cer)1.
KEGG glycan G06022

## Cross-references
  CCSD
  GlyTouCan: G87433DT
  JCGGDB: JCGG-STR026918
